Calcium channel, voltage-dependent, P/Q type, Cav2.1 alpha 1A subunit (gene CACNA1A, UniProt A5ACB8, BMDBP02817)

Organism: Bos taurus
Type: enzyme
General function: Involved in voltage-gated calcium channel activity

Associated metabolites:
Calcium